Pathway figure: Biosynthetic pathway for the GABAergic neuroactive steroids measured herein (indicated in bold capitalized letters)
Paper: Simultaneous quantification of GABAergic 3α,5α/3α,5β neuroactive steroids in human and rat serum. Patrizia Porcu, et al. Steroids. ;74(4-5):463-473. PMC2832187, F1
Text mining of the figure suggests these Homo sapiens genes: AKR1C4, DHRS9, CYP11A1, CYP17A1, CYP11B1, CYP21A2

Caption: Biosynthetic pathway for the GABAergic neuroactive steroids measured herein (indicated in bold capitalized letters). Abbreviations 3α,5α-THP: (3α,5α)-3-hydroxypregnan-20-one; 3α,5β-THP: (3α,5β)-3-hydroxypregnan-20-one; 3α,5α-THDOC: (3α,5α)-3,21-dihydroxypregnan-20-one; 3α,5β-THDOC: (3α,5β)-3,21-dihydroxypregnan-20-one; 3α,5α-A: (3α,5α)-3-hydroxyandrostan-17-one; 3α,5β-A: (3α,5β)-3-hydroxyandrostan-17-one; 3α,5α-A-diol: (3α,5α,17β)-androstane-3,17-diol; 3α,5β-A-diol: (3α,5β,17β)-androstane-3,17-diol; 5α-DHP: 5α-dihydroprogesterone; 5β-DHP: 5β-dihydroprogesterone; 5α-DHDOC: 5α-dihydrodeoxycorticosterone; 5β-DHDOC: 5β-dihydrodeoxycorticosterone; 5α-DHT: 5α-dihydrotestosterone; 5β-DHT: 5β-dihydrotestosterone; DHEA: dehydroepiandrosterone; HSD: hydroxysteroid dehydrogenase.
